MNXR206526: reaction in the MetaNetX namespace

Reaction: 17beta-Estradiol-3,4-quinone (MNXM150262) + glutathione (MNXM490899) = 4-hydroxy-17beta-estradiol-2-S-glutathione (MNXM1560370)
Mass and charge balanced.
Compounds:
- 17beta-Estradiol-3,4-quinone (MNXM150262; chebi:174035), C18H22O3, charge 0, SMILES C[C@]12CC[C@H]3C4=C(CC[C@@H]3[C@H]1CC[C@@H]2O)C(=O)C(=O)C=C4
- glutathione (MNXM490899; chebi:57925), C10H16N3O6S, charge -1, SMILES [NH3+][C@@H](CCC(=O)N[C@@H](CS)C(=O)NCC(=O)[O-])C(=O)[O-]
- 4-hydroxy-17beta-estradiol-2-S-glutathione (MNXM1560370; vmhM:CE5243), C28H38N3O9S, charge -1, SMILES C[C@@]12CC[C@H]3C4=CC(SC[C@@H](N=C([O-])CC[C@@H](N)C(=O)O)C(O)=NCC(=O)O)=C(O)C(O)=C4CC[C@@H]3[C@H]1CC[C@H]2O

The same reaction in each source database:
- VMH RE1816C: Reduced glutathione + 17beta-estradiol-3,4-quinone => 4-hydroxy-17beta-estradiol-2-S-glutathione
- VMH RE1816M: Reduced glutathione + 17beta-estradiol-3,4-quinone => 4-hydroxy-17beta-estradiol-2-S-glutathione
- VMH RE1816R: Reduced glutathione + 17beta-estradiol-3,4-quinone => 4-hydroxy-17beta-estradiol-2-S-glutathione
- VMH RE1816X: Reduced glutathione + 17beta-estradiol-3,4-quinone => 4-hydroxy-17beta-estradiol-2-S-glutathione
